Organism: Pseudomonas aeruginosa (strain LESB58)

Member: Cobyric acid synthase, gene cobQ (PLES_40351), UniProt B7UWH3
  Function: Catalyzes amidations at positions B, D, E, and G on adenosylcobyrinic A,C-diamide. NH(2) groups are provided by glutamine, and one molecule of ATP is hydrogenolyzed for each amidation.
  Evidence for the pathway: by sequence model

Sub-pathway: precorrin-2 from uroporphyrinogen III
Step 1 of 1: Siroheme synthase, gene cysG (PLES_24941), UniProt B7UW11, EC 2.1.1.107, 1.3.1.76, 4.99.1.4
  uroporphyrinogen III + 2 S-adenosyl-L-methionine = precorrin-2 + 2 S-adenosyl-L-homocysteine + H(+) [RHEA:32459]
  precorrin-2 + NAD(+) = sirohydrochlorin + NADH + 2 H(+) [RHEA:15613]
  siroheme + 2 H(+) = sirohydrochlorin + Fe(2+) [RHEA:24360]
  Evidence for the pathway: by sequence model

Sub-pathway: sirohydrochlorin from precorrin-2
Step 1 of 1: Siroheme synthase, gene cysG (PLES_24941), UniProt B7UW11, EC 2.1.1.107, 1.3.1.76, 4.99.1.4
  uroporphyrinogen III + 2 S-adenosyl-L-methionine = precorrin-2 + 2 S-adenosyl-L-homocysteine + H(+) [RHEA:32459]
  precorrin-2 + NAD(+) = sirohydrochlorin + NADH + 2 H(+) [RHEA:15613]
  siroheme + 2 H(+) = sirohydrochlorin + Fe(2+) [RHEA:24360]
  Evidence for the pathway: by sequence model

Sub-pathway: cob(II)yrinate a,c-diamide from sirohydrochlorin (anaerobic route)
Step 6 of 10: Cobalt-precorrin-5B C(1)-methyltransferase, gene cbiD (PLES_21561), UniProt B7V6W0, EC 2.1.1.195
  Co-precorrin-5B + S-adenosyl-L-methionine = Co-precorrin-6A + S-adenosyl-L-homocysteine [RHEA:26285]
  Evidence for the pathway: by sequence model

Pathway: adenosylcobalamin biosynthesis (cofactor biosynthesis) in Pseudomonas aeruginosa (strain LESB58).
